Candidate Homo sapiens genes, from OCR of the figure and alias matching: AHR, ARNT, IDO1, MT-CO2, TDO2, IFNG, TAM, KYNU, IDO2

Caption: Analysing IDO1 inhibitors clinical trial results. a Intra-tumoural penetrance of IDO1 inhibitors (IDO1i) could be hindered due to diminished blood supply to tumours or elevated oncotic pressure in solid tumours (left). Even if IDO1i are able to access tumours, ABC transporters can interfere with their intracellular penetrance (middle). Cellular uptake of IDO1i can lead to AHR activation in various cell types and therefore contribute to cancer progression (right). b Combination of IDOi with other types of therapies can lead to the upregulation of IDO1 expression through various mechanisms (see text). In addition, clinical trials have included patients pre-treated with BRAF inhibitors (BRAFi), which were shown to promote an enrichment of a population of cells with constitutive AHR activity. This might further lead to the induction of IDO1 expression and contribute to cancer progression. c Even if IDO1 inhibition is effectively achieved, IDO2 and TDO2 might compensate for IDO1 blockade. BRAFi and IDO1i can promote AHR activation in various cells present in the tumour microenvironment, which unleashes the intrinsic cancer promoting effects driven by the AHR. Moreover, AHR activation leads to the upregulation of IDO2 and TDO2, which can further activate the AHR and deplete Trp. IDO1i and immune check point blockade (ICB) lead to an increase in cytotoxic TILs, which in turn secrete pro-inflammatory molecules, such as IFN-γ, which also induces IDO2. In addition, the pro-inflammatory microenvironment driven by IDO1i and ICB therapy can also lead to the upregulation of TDO2, via the COX2–PGE2–EP4 pathway. d In order to obtain a more robust view of the effects of IDO1 inhibition and improve the outcome of its use in clinical trials, we suggest stratifying patients based on the concentration of Trp, Kyn and Kyn-derived metabolites in plasma and tumours, as well as on the expression of the TCE and AHR activity present in tumours. Once stratified, patients can be treated more accurately with one or more therapies targeting Trp catabolism.
Paper: The therapeutic potential of targeting tryptophan catabolism in cancer. Christiane A. Opitz, et al. Br J Cancer. 2020 Jan 7;122(1):30-44. PMC6964670, F2
Pathway figure: Analysing IDO1 inhibitors clinical trial results
